C2b-C5a:C2b+*+*-*+O5a+S2a:C1c-C1c
KEGG reaction class RC02976 (atom-type changes at the reaction centre, the different atoms and the matched atoms)

[Substrate-product pairs]
  2-Methylpropanoyl-CoA / 8-Methyl-6-nonenoic acid

[Reactions]
  2-Methylpropanoyl-CoA + 3 Malonyl-CoA <=> 8-Methyl-6-nonenoic acid (R09090)

[Pathways]
  Biosynthesis of various alkaloids (rn00996)
  Metabolic pathways (rn01100)
  Biosynthesis of secondary metabolites (rn01110)
